MNXR171833: reaction in the MetaNetX namespace

Reaction: 4-hydroxybenzyl alcohol (MNXM107505) + CO2 (MNXM13) = H(+) (MNXM1) + 2-hydroxy-2-(4-hydroxyphenyl)acetate (MNXM4368)
Mass and charge balanced.
Compounds:
- 4-hydroxybenzyl alcohol (MNXM107505; chebi:67410), C7H8O2, charge 0, SMILES OCC1=CC=C(O)C=C1
- CO2 (MNXM13; chebi:16526), CO2, charge 0, SMILES O=C=O
- H(+) (MNXM1; mnx:PROTON), H, charge 1, SMILES [H+]
- 2-hydroxy-2-(4-hydroxyphenyl)acetate (MNXM4368; chebi:32804), C8H7O4, charge -1, SMILES O=C([O-])C(O)C1=CC=C(O)C=C1

The same reaction in each source database:
- Rhea 62588: 2-hydroxy-2-(4-hydroxyphenyl)acetate + H(+) = 4-hydroxybenzyl alcohol + CO2
